DDT
Gallus gallus, Comparative Toxicogenomics Database, MeSH D003634

DDT results in increased activity of protein:
- ESR1 (PMID 18801367)

Interactions in context:
- DDT inhibits the reaction [[6-fluorotestosterone co-treated with Norgestrel] binds to and results in increased activity of AR protein] (PMID 33049310)
- [DDT co-treated with o,p'-DDT co-treated with Mitotane co-treated with Dichlorodiphenyldichloroethane co-treated with Dichlorodiphenyl Dichloroethylene] results in decreased expression of AVBD1 mRNA (PMID 30307967)
- [DDT co-treated with o,p'-DDT co-treated with Mitotane co-treated with Dichlorodiphenyldichloroethane co-treated with Dichlorodiphenyl Dichloroethylene] results in decreased expression of AVBD6 mRNA (PMID 30307967)
- [DDT co-treated with o,p'-DDT co-treated with Mitotane co-treated with Dichlorodiphenyldichloroethane co-treated with Dichlorodiphenyl Dichloroethylene] results in decreased expression of AVBD7 mRNA (PMID 30307967)
- [DDT co-treated with o,p'-DDT co-treated with Mitotane co-treated with Dichlorodiphenyldichloroethane co-treated with Dichlorodiphenyl Dichloroethylene] results in increased expression of CYP17A1 mRNA (PMID 30307967)
- [DDT co-treated with o,p'-DDT co-treated with Mitotane co-treated with Dichlorodiphenyldichloroethane co-treated with Dichlorodiphenyl Dichloroethylene] results in decreased expression of DEFB4A mRNA (PMID 30307967)
- [DDT co-treated with o,p'-DDT co-treated with Mitotane co-treated with Dichlorodiphenyldichloroethane co-treated with Dichlorodiphenyl Dichloroethylene] results in increased expression of ELOVL2 mRNA (PMID 30307967)
- DDT binds to and results in increased activity of ESR1 protein (PMID 33049310)
- [DDT co-treated with o,p'-DDT co-treated with Mitotane co-treated with Dichlorodiphenyldichloroethane co-treated with Dichlorodiphenyl Dichloroethylene] results in increased expression of SQLE mRNA (PMID 30307967)

Effects on cell and tissue processes:
- DDT results in increased porphyrin-containing compound biosynthetic process, in Embryo, Nonmammalian, Hepatocytes, Cells, Cultured (PMID 6525176)
- [DDT results in increased porphyrin-containing compound biosynthetic process] which results in increased abundance of Uroporphyrins, in Embryo, Nonmammalian, Hepatocytes, Cells, Cultured (PMID 6525176)
